MNXR193973: reaction in the MetaNetX namespace

Reaction: UDP + beta-Glc-(1->4)-Kdo-(2->4)-[beta-GlcN-(1->3)-alpha-Man-(1->5)]-Kdo-(2->6)-[lipid A] (Brucella) + H(+) = UDP-alpha-D-glucosamine + beta-Glc-(1->4)-Kdo-(2->4)-[alpha-Man-(1->5)]-Kdo-(2->6)-[lipid A] (Brucella)
Mass and charge balanced.
Compounds:
- UDP (MNXM1102128; chebi:58223), C9H11N2O12P2, charge -3, SMILES O=C1C=CN([C@@H]2O[C@H](COP(=O)([O-])OP(=O)([O-])[O-])[C@@H](O)[C@H]2O)C(=O)N1
- beta-Glc-(1->4)-Kdo-(2->4)-[beta-GlcN-(1->3)-alpha-Man-(1->5)]-Kdo-(2->6)-[lipid A] (Brucella) (MNXM1132962; metacycM:CPD2B4Q-26), C150H272N5O52P2, charge -5, SMILES CCCCCCCCCCCCCCCC(=O)O[C@H](CCCCCCCCCCCCC)CC(=O)N[C@@H]1[C@@H](NC(=O)C[C@@H](CCCCCCCCC)OC(=O)CCCCCCCCCCCCCCC)[C@H](OC[C@H]2O[C@H](OP(=O)([O-])[O-])[C@H](NC(=O)C[C@@H](CCCCCCCCC)OC(=O)CCCCCCCCCCCCCCC)[C@@H](NC(=O)C[C@H](O)CCCCCCCCCCCCC)[C@@H]2O)O[C@H](CO[C@]2(C(=O)[O-])C[C@@H](O[C@]3(C(=O)[O-])C[C@@H](O[C@@H]4O[C@H](CO)[C@@H](O)[C@H](O)[C@H]4O)[C@@H](O)[C@@H]([C@H](O)CO)O3)[C@@H](O[C@@H]3O[C@H](CO)[C@@H](O)[C@H](O[C@@H]4O[C@H](CO)[C@@H](O)[C@H](O)[C@H]4[NH3+])[C@@H]3O)[C@@H]([C@H](O)CO)O2)[C@H]1OP(=O)([O-])[O-]
- H(+) (MNXM1; mnx:PROTON), H, charge 1, SMILES [H+]
- UDP-alpha-D-glucosamine (MNXM1104814; chebi:78718), C15H24N3O16P2, charge -1, SMILES [NH3+][C@H]1[C@@H](OP(=O)([O-])OP(=O)([O-])OC[C@H]2O[C@@H](N3C=CC(=O)NC3=O)[C@H](O)[C@@H]2O)O[C@H](CO)[C@@H](O)[C@@H]1O
- beta-Glc-(1->4)-Kdo-(2->4)-[alpha-Man-(1->5)]-Kdo-(2->6)-[lipid A] (Brucella) (MNXM1132963; metacycM:CPD2B4Q-27), C144H260N4O48P2, charge -6, SMILES CCCCCCCCCCCCCCCC(=O)O[C@H](CCCCCCCCCCCCC)CC(=O)N[C@@H]1[C@@H](NC(=O)C[C@@H](CCCCCCCCC)OC(=O)CCCCCCCCCCCCCCC)[C@H](OC[C@H]2O[C@H](OP(=O)([O-])[O-])[C@H](NC(=O)C[C@@H](CCCCCCCCC)OC(=O)CCCCCCCCCCCCCCC)[C@@H](NC(=O)C[C@H](O)CCCCCCCCCCCCC)[C@@H]2O)O[C@H](CO[C@]2(C(=O)[O-])C[C@@H](O[C@]3(C(=O)[O-])C[C@@H](O[C@@H]4O[C@H](CO)[C@@H](O)[C@H](O)[C@H]4O)[C@@H](O)[C@@H]([C@H](O)CO)O3)[C@@H](O[C@@H]3O[C@H](CO)[C@@H](O)[C@H](O)[C@@H]3O)[C@@H]([C@H](O)CO)O2)[C@H]1OP(=O)([O-])[O-]
EC numbers: 2.4.1

The same reaction in each source database:
- MetaCyc RXN2B4Q-63: UDP-alpha-D-glucosamine + beta-Glc-(1->4)-Kdo-(2->4)-[alpha-Man-(1->5)]-Kdo-(2->6)-[lipid A] (Brucella) => beta-Glc-(1->4)-Kdo-(2->4)-[beta-GlcN-(1->3)-alpha-Man-(1->5)]-Kdo-(2->6)-[lipid A] (Brucella) + UDP + H+
